Modelling the Budding Yeast Cell Cycle (CellML model, repository ModelEngineering/ExplorerSB)

Publication: PMID 10637314

This CellML version of the model has been checked in COR and OpenCell and the model runs to replicate the results in the original published paper. The units have been checked and they are consistent.
ABSTRACT: The molecular machinery of cell cycle control is known in more detail for budding yeast, Saccharomyces cerevisiae, than for any other eukaryotic organism. In recent years, many elegant experiments on budding yeast have dissected the roles of cyclin molecules (Cln1-3 and Clb1-6) in coordinating the events of DNA synthesis, bud emergence, spindle formation, nuclear division, and cell separation. These experimental clues suggest a mechanism for the principal molecular interactions controlling cyclin synthesis and degradation. Using standard techniques of biochemical kinetics, we convert the mechanism into a set of differential equations, which describe the time courses of three major classes of cyclin-dependent kinase activities. Model in hand, we examine the molecular events controlling "Start" (the commitment step to a new round of chromosome replication, bud formation, and mitosis) and "Finish" (the transition from metaphase to anaphase, when sister chromatids are pulled apart and the bud separates from the mother cell) in wild-type cells and 50 mutants. The model accounts for many details of the physiology, biochemistry, and genetics of cell cycle control in budding yeast.
The original paper reference is cited below:
Kinetic Analysis of a Molecular Model of the Budding Yeast Cell Cycle, Katherine C. Chen, Attila Csikasz-Nagy, Bela Gyorffy, John Val, Bela Novak, and John J. Tyson, 2000, Molecular Biology of the Cell , 11, 369-391. PubMed ID: 10637314

Component Cln2
  values: Cln2 = 0.0078, ks_n2 = 0 first order rate constant, ks_n2_ = 0.05 first order rate constant, kd_n2 = 0.1 first order rate constant
  d(Cln2)/dtime = mass * (ks_n2 + ks_n2_ * SBF) - kd_n2 * Cln2
Component Clb2_T
  values: Clb2_T = 0.2342, Hct1_T = 1, ks_b2 = 0.002 first order rate constant, ks_b2_ = 0.05 first order rate constant, kd_b2 = 0.01 first order rate constant, kd_b2_ = 2 first order rate constant, kd_b2__ = 0.05 first order rate constant
  d(Clb2_T)/dtime = mass * (ks_b2 + ks_b2_ * Mcm1) - Vd_b2 * Clb2_T
  Vd_b2 = kd_b2 * (Hct1_T - Hct1) + kd_b2_ * Hct1 + kd_b2__ * Cdc20
Component Clb2
  Clb2 = Clb2_T - Clb2_Sic1
Component Clb5
  Clb5 = Clb5_T - Clb5_Sic1
Component Sic1
  Sic1 = Sic1_T - (Clb2_Sic1 + Clb5_Sic1)
Component Clb5_T
  values: Clb5_T = 0.0614, ks_b5 = 0.006 first order rate constant, ks_b5_ = 0.02 first order rate constant, kd_b5 = 0.1 first order rate constant, kd_b5_ = 0.25 first order rate constant
  d(Clb5_T)/dtime = mass * (ks_b5 + ks_b5_ * MBF) - Vd_b5 * Clb5_T
  Vd_b5 = kd_b5 + kd_b5_ * Cdc20
Component Bck2
  values: Bck2_0 = 0.0027
  Bck2 = Bck2_0 * mass
Component Cln3
  values: Jn3 = 6, Dn3 = 1, Cln3_max = 0.02
  Cln3 = Cln3_max * Dn3 * mass / (Jn3 + Dn3 * mass)
Component Sic1_T
  values: Sic1_T = 0.1231, ks_c1 = 0.02 first order rate constant, ks_c1_ = 0.1 first order rate constant
  d(Sic1_T)/dtime = ks_c1 + ks_c1_ * Swi5 - Sic1_T * (kd1_c1 + Vd2_c1 / (Jd2_c1 + Sic1_T))
Component Clb2_Sic1
  values: Clb2_Sic1 = 0.079, kas_b2 = 50 first order rate constant, kdi_b2 = 0.05 first order rate constant
  d(Clb2_Sic1)/dtime = kas_b2 * Clb2 * Sic1 - Clb2_Sic1 * (kdi_b2 + Vd_b2 + kd1_c1 + Vd2_c1 / (Jd2_c1 + Sic1_T))
Component Clb5_Sic1
  values: Clb5_Sic1 = 0.0207, kas_b5 = 50 first order rate constant, kdi_b5 = 0.05 first order rate constant
  d(Clb5_Sic1)/dtime = kas_b5 * Clb5 * Sic1 - Clb5_Sic1 * (kdi_b5 + Vd_b5 + kd1_c1 + Vd2_c1 / (Jd2_c1 + Sic1_T))
Component Vd2_c1
  values: kd2_c1 = 0.3 first order rate constant, epsilonc1_n3 = 20, epsilonc1_k2 = 2, epsilonc1_b5 = 1, epsilonc1_b2 = 0.067
  Vd2_c1 = kd2_c1 * (epsilonc1_n3 * Cln3 + epsilonc1_k2 * Bck2 + Cln2 + epsilonc1_b5 * Clb5 + epsilonc1_b2 * Clb2)
Component Cdc20_T
  values: Cdc20_T = 0.8332, ks_20 = 0.005 first order rate constant, ks_20_ = 0.06 first order rate constant
  d(Cdc20_T)/dtime = ks_20 + ks_20_ * Clb2 - kd_20 * Cdc20_T
Component Cdc20
  values: Cdc20 = 0.6848, ka_20 = 1 first order rate constant, ki_20 = 0.1 first order rate constant, ki_20_ = 10 first order rate constant
  d(Cdc20)/dtime = ka_20 * (Cdc20_T - Cdc20) - Cdc20 * (Vi_20 + kd_20)
  Vi_20 = {ki_20_ if ORI >= 1; ki_20 if SPN >= 1; otherwise 0.1}
Component Hct1
  values: Hct1 = 0.9946, ka_t1 = 0.04 first order rate constant, ka_t1_ = 2 first order rate constant, ki_t1 = 0 first order rate constant, ki_t1_ = 0.64 first order rate constant, Ji_t1 = 0.05, Ja_t1 = 0.05, epsiloni_t1_n2 = 1, epsiloni_t1_b5 = 0.5, epsiloni_t1_b2 = 1
  d(Hct1)/dtime = (ka_t1 + ka_t1_ * Cdc20) * (Hct1_T - Hct1) / (Ja_t1 + Hct1_T - Hct1) - Vi_t1 * Hct1 / (Ji_t1 + Hct1)
  Vi_t1 = ki_t1 + ki_t1_ * (Cln3 + epsiloni_t1_n2 * Cln2 + epsiloni_t1_b5 * Clb5 + epsiloni_t1_b2 * Clb2)
Component mass
  values: mass = 0.6608, mu = 0.005776 first order rate constant
  d(mass)/dtime = mu * mass
Component ORI
  values: ORI = 0, ks_ori = 2 first order rate constant, kd_ori = 0.06 first order rate constant, epsilonori_b2 = 0.4
  d(ORI)/dtime = ks_ori * (Clb5 + epsilonori_b2 * Clb2) - kd_ori * ORI
Component BUD
  values: BUD = 0, ks_bud = 0.3 first order rate constant, kd_bud = 0.06 first order rate constant, epsilonbud_b5 = 1
  d(BUD)/dtime = ks_bud * (Cln2 + Cln3 + epsilonbud_b5 * Clb5) - kd_bud * BUD
Component SPN
  values: SPN = 0, ks_spn = 0.08 first order rate constant, kd_spn = 0.06 first order rate constant, J_spn = 0.2
  d(SPN)/dtime = ks_spn * Clb2 / (J_spn + Clb2) - kd_spn * SPN
Component SBF
  values: ka_sbf = 1 first order rate constant, ki_sbf = 0.5 first order rate constant, ki_sbf_ = 6 first order rate constant, Ji_sbf = 0.01, Ja_sbf = 0.01, epsilonsbf_n3 = 75, epsilonsbf_b5 = 0.5
  SBF = 2 * Va_sbf * Ji_sbf / (ki_sbf + ki_sbf_ * Clb2 + Va_sbf * Ji_sbf + (ki_sbf + ki_sbf_ * Clb2) * Ja_sbf - Va_sbf + sqrt((ki_sbf + ki_sbf_ * Clb2 + Va_sbf * Ji_sbf + (ki_sbf + ki_sbf_ * Clb2) * Ja_sbf - Va_sbf)^2 - 4 * Va_sbf * Ji_sbf * (ki_sbf + ki_sbf_ * Clb2 - Va_sbf)))
  Va_sbf = ka_sbf * (Cln2 + epsilonsbf_n3 * (Cln3 + Bck2) + epsilonsbf_b5 * Clb5)
Component MBF
  MBF = SBF
Component Mcm1
  values: ka_mcm = 1 first order rate constant, ki_mcm = 0.15 first order rate constant, Ji_mcm = 1, Ja_mcm = 1
  Mcm1 = 2 * ka_mcm * Clb2 * Ji_mcm / (ki_mcm + ka_mcm * Clb2 * Ji_mcm + ki_mcm * Ja_mcm - ka_mcm * Clb2 + sqrt((ki_mcm + ka_mcm * Clb2 * Ji_mcm + ki_mcm * Ja_mcm - ka_mcm * Clb2)^2 - 4 * (ki_mcm - ka_mcm * Clb2) * ka_mcm * Clb2 * Ji_mcm))
Component Swi5
  values: ka_swi = 1 first order rate constant, ki_swi = 0.3 first order rate constant, ki_swi_ = 0.2 first order rate constant, Ji_swi = 0.1, Ja_swi = 0.1
  Swi5 = 2 * ka_swi * Cdc20 * Ji_swi / (ki_swi + ki_swi_ * Clb2 + ka_swi * Cdc20 * Ji_swi + (ki_swi + ki_swi_ * Clb2) * Ja_swi - ka_swi * Cdc20 + sqrt((ki_swi + ki_swi_ * Clb2 + ka_swi * Cdc20 * Ji_swi + (ki_swi + ki_swi_ * Clb2) * Ja_swi - ka_swi * Cdc20)^2 - 4 * (ki_swi + ki_swi_ * Clb2 - ka_swi * Cdc20) * ka_swi * Cdc20 * Ji_swi))
Component parameters
  values: kd1_c1 = 0.01 first order rate constant, kd_20 = 0.08 first order rate constant, Jd2_c1 = 0.05